Pathway figure: Models of IDA Signaling.(A) to (C) IDA can be imagined to bind the extracellular LRRs of a HAE homodimer (A), a HSL2 homodimer (B), or a HAE-HSL2 heterodimer (C) and to cause autophosphorylation (P) of the kinase receptor domains
Paper: Arabidopsis Class I KNOTTED-Like Homeobox Proteins Act Downstream in the IDA-HAE/HSL2 Floral Abscission Signaling Pathway. Chun-Lin Shi, et al. Plant Cell. 2011 Jul;23(7):2553-2567. PMC3226213, F8

Caption: Models of IDA Signaling.(A) to (C) IDA can be imagined to bind the extracellular LRRs of a HAE homodimer (A), a HSL2 homodimer (B), or a HAE-HSL2 heterodimer (C) and to cause autophosphorylation (P) of the kinase receptor domains. The protein phosphatase KAPP dephosphorylates HAE and returns the receptor to an off state ().(D) The signal from IDA-HAE/HSL2 is suggested to be transduced via a MAPK cascade that includes MKK4, MKK5, MPK3, and MPK6. Genetic evidence suggests that BP/KNAT1 acts as a negative downstream component of this signaling pathway by restricting cell wall degradation and consequently cell separation and the expression of KNAT2 and KNAT6. Upon activation of the IDA signaling pathway, the BP/KNAT1 restriction of KNAT2 and KNAT6 is elevated, and these transcription factors can act as positive regulators of floral organ separation. In addition, BP/KNAT1 is a positive regulator of EVR, which influences cell elongation by a separate parallel pathway ().
